Pathway figure: Inhibition of HOXC11 by artesunate induces ferroptosis and suppresses ovarian cancer progression through transcriptional regulation of the PROM2/PI3K/AKT pathway
Paper: Inhibition of HOXC11 by artesunate induces ferroptosis and suppresses ovarian cancer progression through transcriptional regulation of the PROM2/PI3K/AKT pathway. Jun Li, et al. World J Surg Oncol. 2024;22(NA). PMC11460135, F8
Text mining of the figure suggests these Homo sapiens genes: HOXC11, PROM2, BAX, GPX4

Caption: The mechanism of ART induced ferroptosis by suppressing the HOXC11/PROM2/PI3K/AKT pathway in ovarian cancer ART induces ferroptosis through promoting lipid peroxidation, accumulating reactive oxygen species (ROS) and depleting glutathione (GSH), while also promoting Bcl-2/Bax dependent apoptosis in ovarian cancer. Mechanistically, ART inhibits the expression of HOXC11, a transcription factor that regulates the PROM2/PI3K/AKT pathway by binding to the PROM2 promoter directly
